multiple coagulation factor deficiency protein 2
KEGG ortholog K20364
Symbol: MCFD2

[Diseases]
Combined deficiency of factors V and VIII (H00221)

[Functional classification]
KEGG Orthology (KO) > Brite Hierarchies > Protein families: genetic information processing > Membrane trafficking
Membrane trafficking > Endoplasmic reticulum (ER) - Golgi transport > Forward pathways > ER-Golgi intermediate compartment (ERGIC) proteins

[Genes in model organisms]
Homo sapiens (human): MCFD2
Mus musculus (house mouse): Mcfd2
Drosophila melanogaster (fruit fly): CG12817, CG17271
Caenorhabditis elegans (nematode): C29E4.14, F55A11.1, T04F3.4
Rattus norvegicus (rat): Mcfd2
Danio rerio (zebrafish): mcfd2

[References]
Zhang B et al. Bleeding due to disruption of a cargo-specific ER-to-Golgi transport complex. Nat Genet 34:220-5 (2003) doi:10.1038/ng1153
